N-acyl-D-mannosamine (Homo sapiens): relations recorded in HumanCyc
These relations were computed from reaction records, so a cited paper may support only one of the underlying steps.

N-acyl-D-mannosamine is produced from N-acyl-D-glucosamine.
N-acyl-D-mannosamine is used to produce aldehydo-N-acyl-D-mannosamine 6-phosphate.